ACTG2 (actin, gamma 2, smooth muscle, enteric)
Signalling relations curated in SPIKE. Organism: Homo sapiens.

Member of: Actin (family)
Interacts with: GRB2 (Y2H) [PMID 12577067, 17145710]